SFTA3: pathway-derived functional interactions
Reactome functional interaction network. Organism: Homo sapiens.

- SFTA3 is functionally linked, without direction, to [same complex, shared input] CKAP4, CSF2RA, CSF2RB, DMBT1, SFTPB, SFTPC, SFTPD.